Rho (rhodopsin)
Mus musculus, PhosphoSitePlus regulatory sites

Protein type: GPCR, family 1; Membrane protein, integral; Membrane protein, multi-pass; Receptor, GPCR
UniProt: P15409

Modified sites with a known effect (2):
- S334 phosphorylation: PLGDDDAsATASKTE | function: receptor inactivation, altered | note: Mutant rhodopsins had prolonged rate of recovery with increasing number of phosphorylation sites. | PMID 11086991
- S338 phosphorylation: DDASATAsKTETSQV | function: receptor inactivation, altered | note: Mutant rhodopsins had prolonged rate of recovery with increasing number of phosphorylation sites. | PMID 11086991
